URA7 (SGD:S000000135)
GO-CAM causal activity model. Organism: Saccharomyces cerevisiae S288C.

Annotated activities:
- URA7 has CTP synthase activity [direct assay: PMID 8075080]
- URA7 acts in phospholipid biosynthetic process [mutant phenotype: PMID 9668079]
- URA7 acts in CTP biosynthetic process [direct assay: PMID 8075080]
- URA7 acts in pyrimidine nucleobase biosynthetic process [mutant phenotype: PMID 1753946]
Other statements:
- URA7 (located in cytoophidium) [direct assay: PMID 20713603]
- URA7 (located in cytoplasm) [high throughput direct assay: PMID 14562095]
- URA7 (located in fungal-type vacuole) [high throughput direct assay: PMID 26928762]